Turning the Knobs: The Impact of Post-translational Modifications on Carbon Metabolism
Turning the Knobs: The Impact of Post-translational Modifications on Carbon Metabolism. Cleverson C. Matiolli, et al. Front Plant Sci. 2021;12:781508. PMC8787203, F4

PTMs orchestrate the source-sink relationship. Integrating phosphorylation (red circles) and ubiquitination (purple ellipses) of specific enzymes and TFs is pivotal to controlling carbon fluxes throughout the plant. (A) SnRK1 integrates metabolic information to control carbon/nitrogen (C/N) balance in maize seeds. During the night, low sucrose availability in the endosperm activates SnRK1, which in turn phosphorylates the E3 ubiquitin ligase RFWD3 to trigger its ubiquitination and subsequent proteasomal degradation. Conversely, high sucrose availability during daytime inhibits SnRK1 and, consequently, stabilizes RFWD3. RFWD3 ubiquitinates the basic leucine zipper (bZIP) O2 transcription factor, promoting O2 interaction with importin1, the α-subunit of Importin-1, to enhance O2 nuclear localization and activate the expression of zein genes. The activation of zein genes enhances storage protein accumulation in maize seeds to balance their C/N status. (B) Phosphorylation of TTG1 by SK11/12 modulates TTG1 protein-protein interaction patterns, shifting seed metabolism between lipid biosynthesis and the production of mucilage pigments in the seed coat. (C) CIPK14 and CBL8 act synergistically to phosphorylate ATL31/CNI1, which in turn ubiquitinates 14-3-3s proteins. 14-3-3s degradation might destabilize SPSs, NR, and GAPDH, shifting C/N metabolism and possibly modulating growth according to C/N balance. This mechanism could also modulate carbon flow to biotic responses by adjusting callose deposition, a costly metabolic process, and a strong carbon sink. (D) The SUC2 sucrose transport activity is modulated by light intensity by the concerted action of UBC34 and WAKL8. While the E3 ubiquitin-conjugating enzyme UBC34 ubiquitinates and targets SUC2 for degradation under normal light, the phosphorylation of SUC2 by the wall-associated kinase WAKL8 enhances SUC2 activity in response to high light. SUC2 increased activity promotes sucrose transport from source to sink tissues to optimize growth under favorable conditions. This mechanism emphasizes how ubiquitination and phosphorylation integrate to adjust carbon homeostasis and source-sink relationships. Phosphorylation (P), ubiquitination (Ub). Connectors ending with arrows = activation; connectors ending with bars = repression. Solid connectors = demonstrated pathway; dashed connectors = hypothetic pathway. Green upward arrows = induction; red downward arrows = repression.

Possible Homo sapiens genes, matched automatically to the figure's text: GAPDH
